# 3-oxo-C12-homoserine lactone acylase PvdQ PvdQ (pvdQ, PA2385)

Organism: Pseudomonas aeruginosa PAO1
Location: Periplasmic
General function: response to stimulus, pyoverdine biosynthetic process, antibiotic biosynthetic process, bacterial-type flagellum-dependent swarming motility, pathogenesis, single-species biofilm formation, pyoverdine biosynthetic process, pyoverdine biosynthetic process, pyoverdine biosynthetic process, response to antibiotic, pyoverdine biosynthetic process, bacterial-type flagellum-dependent swarming motility, bacterial-type flagellum-dependent swarming motility
Specific function: hydrolase activity, hydrolase activity, acting on carbon-nitrogen (but not peptide) bonds, in linear amides, ADP-dependent short-chain-acyl-CoA hydrolase activity

## Reactions
nicotinamide + H2O => ammonium + nicotinate

## Gene Ontology
Component: cytoplasm
Function: hydrolase activity; hydrolase activity, acting on carbon-nitrogen (but not peptide) bonds, in linear amides; ADP-dependent short-chain-acyl-CoA hydrolase activity
Process: response to stimulus; pyoverdine biosynthetic process; antibiotic biosynthetic process; bacterial-type flagellum-dependent swarming motility; pathogenesis; single-species biofilm formation; pyoverdine biosynthetic process; pyoverdine biosynthetic process; pyoverdine biosynthetic process; response to antibiotic; pyoverdine biosynthetic process; bacterial-type flagellum-dependent swarming motility; bacterial-type flagellum-dependent swarming motility